3,5-dimethoxytoluene biosynthesis

Organisms with evidence: Rosa chinensis, Rosa hybrid cultivar
Source: MetaCyc

Identifier: PWY-7076
Synonyms: DMT biosynthesis
Pathway class: Aromatic Compound Biosynthesis; Aroma Compound Biosynthesis
Expected taxonomic range: Spermatophyta
Expected taxonomic range: Spermatophyta

Reactions in order:
1. S-adenosyl-L-methionine + orcinol => H+ + 3-methoxy-5-hydroxytoluene + S-adenosyl-L-homocysteine (EC 2.1.1.6; RXN-9017)
   enzyme: orcinol O-methyltransferase [Rosa chinensis], encoded by oomt1 (Q8GU24)
   enzyme: orcinol O-methyltransferase [Rosa hybrid cultivar], encoded by OOMT2 (Q8L5K7), OOMT1 (Q8L5K8), oomt3 (Q8GU22)
2. S-adenosyl-L-methionine + 3-methoxy-5-hydroxytoluene => H+ + 3,5-dimethoxytoluene + S-adenosyl-L-homocysteine (EC 2.1.1.-; RXN-9018)
   enzyme: 3-methoxy-5-hydroxytoluene O-methyltransferase [Rosa hybrid cultivar], encoded by OOMT1 (Q8L5K8), OOMT2 (Q8L5K7)

Genes (4): oomt1, OOMT2, OOMT1, oomt3
